LexA regulon
Shewanella sp W3-18-1, RegPrecise 3

Biological process: SOS response
Effector: DNA damage
Regulator family: LexA
Regulator locus tag: Sputw3181_0135
Regulog: LexA - Shewanellaceae
Regulator type: Transcription factor
Regulation mode: repressor
Size: 16 genes in 10 operons
Method: comparative genomics reconstruction; positions are relative to the first gene's start codon

Regulated operons:
Operon recN
  Sites: TACTGTATATAAAATCAGTA at -72 (score 5.8); TACTGTTTATCAATACAGTG at -50 (score 5.6)
  recN (Sputw3181_1241): DNA repair protein RecN
Operon dinG-SO1818-SO1817
  Site: CACTGTTATTATGTACAGCA at -43 (score 5.4)
  dinG (Sputw3181_2587): ATP-dependent helicase DinG/Rad3
  SO1818 (Sputw3181_2588): protein of unknown function DUF81
  SO1817 (Sputw3181_2589): Primosomal replication protein N prime-like protein
Operon recA-recX
  Site: TACTGTATGATTGTACAGTA at -129 (score 5.6)
  recA (Sputw3181_1265): Recombinase A
  recX (Sputw3181_1266): Regulatory protein RecX
Operon lexA-sulA
  Sites: TACTGTATATACTAACAGTA at -45 (score 5.9); AACTGTATAGAAAAACAGGA at -26 (score 5)
  lexA (Sputw3181_0135): SOS-response repressor and protease LexA (EC 3.4.21.88)
  sulA (Sputw3181_0134): Cell division inhibitor sulA
Operon topB
  Site: TACTGTAATTATATCCAGTG at -32 (score 5.6)
  topB (Sputw3181_1573): DNA topoisomerase III (EC 5.99.1.2)
Operon yebG-yebR
  Site: TACTGTATATAAAAACAGTG at -30 (score 6)
  yebG (Sputw3181_1804): SOS regulon DNA damage-inducible protein
  yebR (Sputw3181_1805): COG1956, GAF domain-containing protein
Operon dinB
  Site: TACTGGTTTTATATACAGTA at -43 (score 5.7)
  dinB (Sputw3181_3225): DNA polymerase IV (EC 2.7.7.7)
Operon recG
  Site: ATATGTATAAATTCACAGTG at -21 (score 4.3)
  recG (Sputw3181_0304): ATP-dependent DNA helicase RecG (EC 3.6.1.-)
Operon ogr
  Site: TACTGTTTAAAAACACAGTG at -63 (score 5.3)
  ogr (Sputw3181_2904): phage transcriptional activator, Ogr/delta
Operon umuD-umuC
  Site: TACTGTATAAACAAACAGTA at -46 (score 5.9)
  umuD (Sputw3181_1083): DNA polymerase V, subunit UmuD
  umuC (Sputw3181_1082): DNA polymerase V, subunit UmuC
